ethacrynic acid butyl ester
Homo sapiens, Comparative Toxicogenomics Database, MeSH C581245

Effects on cell and tissue processes:
- ethacrynic acid butyl ester promotes the reaction [Arsenic Trioxide results in increased apoptotic process], in B-Lymphocytes, Cell Line, Tumor (PMID 23082001)
- ethacrynic acid butyl ester results in decreased glutathione biosynthetic process, in B-Lymphocytes, Cell Line, Tumor (PMID 23082001)
